Caption: (A) Mimosine biosynthetic pathway in leucaena. Serine acetyltransferase (SAT) catalyzes the formation of O-acetylserine from acetyl-CoA and serine. O-acetylserine (thiol) lyase (mimosine synthase) catalyzes mimosine biosynthesis from O-acetylserine and 3-hydroxy-4-pyridone [based on ]. (B) Mimosine degradation pathway in leucaena. Mimosine is degraded into pyruvate, formate and ammonia in two steps. First, mimosine is degraded into one molecule each of ammonia, pyruvate and 3-hydroxy-pyridone by mimosinase (). Then, 3-hydroxy-4-pyridone is further degraded by a dioxygenase and a hydrolase into one molecule of ammonia, one molecule of pyruvate and two molecules of formate ().
Paper: Transcriptional Analyses of Genes Related to Fodder Qualities in Giant Leucaena Under Different Stress Environments. Ahmed M. Bageel, et al. Front Plant Sci. 2022;13:885366. PMC9243426, F9
Pathway figure: Transcriptional Analyses of Genes Related to Fodder Qualities in Giant Leucaena Under Different Stress Environments
